SEED subsystem: Fructooligosaccharides(FOS) and Raffinose Utilization

Functional roles, each with the reactions it catalyses.

Beta-glucosidase (EC 3.2.1.21)
  rxn00020: H2O + CELB <=> 2 beta-D-Glucose
  rxn00222: H2O + CELB => 2 D-Glucose
  rxn09978: H2O + alpha-Methyl-D-glucoside <=> D-Glucose + Methanol
  rxn09979: H2O + beta-Methylglucoside <=> D-Glucose + Methanol
Multiple sugar ABC transporter, ATP-binding protein
  rxn05147: H2O [inside] + ATP [inside] + D-Glucose [outside] => ADP [inside] + Phosphate [inside] + D-Glucose [inside] + H+ [inside]
  rxn05170: H2O [inside] + ATP [inside] + Maltose [outside] => ADP [inside] + Phosphate [inside] + H+ [inside] + Maltose [inside]
  rxn05173: H2O [inside] + ATP [inside] + L-Arabinose [outside] => ADP [inside] + Phosphate [inside] + H+ [inside] + L-Arabinose [inside]
Multiple sugar ABC transporter, membrane-spanning permease protein MsmF
  rxn05147: H2O [inside] + ATP [inside] + D-Glucose [outside] => ADP [inside] + Phosphate [inside] + D-Glucose [inside] + H+ [inside]
  rxn05170: H2O [inside] + ATP [inside] + Maltose [outside] => ADP [inside] + Phosphate [inside] + H+ [inside] + Maltose [inside]
  rxn05173: H2O [inside] + ATP [inside] + L-Arabinose [outside] => ADP [inside] + Phosphate [inside] + H+ [inside] + L-Arabinose [inside]
Multiple sugar ABC transporter, membrane-spanning permease protein MsmG
  rxn05147: H2O [inside] + ATP [inside] + D-Glucose [outside] => ADP [inside] + Phosphate [inside] + D-Glucose [inside] + H+ [inside]
  rxn05170: H2O [inside] + ATP [inside] + Maltose [outside] => ADP [inside] + Phosphate [inside] + H+ [inside] + Maltose [inside]
  rxn05173: H2O [inside] + ATP [inside] + L-Arabinose [outside] => ADP [inside] + Phosphate [inside] + H+ [inside] + L-Arabinose [inside]
Multiple sugar ABC transporter, substrate-binding protein
  rxn05147: H2O [inside] + ATP [inside] + D-Glucose [outside] => ADP [inside] + Phosphate [inside] + D-Glucose [inside] + H+ [inside]
  rxn05170: H2O [inside] + ATP [inside] + Maltose [outside] => ADP [inside] + Phosphate [inside] + H+ [inside] + Maltose [inside]
  rxn05173: H2O [inside] + ATP [inside] + L-Arabinose [outside] => ADP [inside] + Phosphate [inside] + H+ [inside] + L-Arabinose [inside]
Alpha-galactosidase (EC 3.2.1.22)
  rxn00817: H2O + Melibiose => D-Glucose + Galactose
  rxn00818: H2O + Melitose <=> Sucrose + Galactose
  rxn02596: H2O + Stachyose <=> Galactose + Melitose
  rxn03838: H2O + Manninotriose <=> Galactose + Melibiose
Sucrose phosphorylase (EC 2.4.1.7)
  rxn00577: Phosphate + Sucrose <=> D-Fructose + Glucose-1-phosphate
Sucrose-6-phosphate hydrolase (EC 3.2.1.B3)
  rxn01737: H2O + Melitose => D-Fructose + Melibiose
  rxn02760: H2O + 6-Phosphosucrose => D-glucose-6-phosphate + D-Fructose
Lactose permease
  rxn10169: H+ [outside] + LACT [outside] <=> H+ [inside] + LACT [inside]

Class: Carbohydrates > Di- and oligosaccharides